A KEGG ortholog group

Pathways:
* AMPK signaling pathway (map04152)
* Maturity onset diabetes of the young (map04950)

Diseases:
* Type 2 diabetes mellitus (H00409)
* Maturity onset diabetes of the young (MODY) (H00410)
* Fanconi renotubular syndrome (H01198)

Functional classification:
* KEGG Orthology (KO) > Brite Hierarchies > Protein families: genetic information processing > Transcription factors
* KEGG Orthology (KO) > Brite Hierarchies > Protein families: signaling and cellular processes > Nuclear receptors
* Transcription factors > Eukaryotic type > Zinc finger > Cys4 hepatocyte nuclear factor 4-like
* Nuclear receptors > 2. Hepatocyte nuclear factor 4 like > 2A. Hepatocyte nuclear factor 4 receptor

This ortholog is hepatocyte nuclear factor 4-alpha.
KEGG ortholog K07292
Symbol: NR2A1, HNF4A

Genes in model organisms:
* Homo sapiens (human): HNF4A
* Mus musculus (house mouse): Hnf4a
* Rattus norvegicus (rat): Hnf4a
* Danio rerio (zebrafish): hnf4a

References:
* Ryffel GU. Mutations in the human genes encoding the transcription factors of the hepatocyte nuclear factor (HNF)1 and HNF4 families: functional and pathological consequences. J Mol Endocrinol 27:11-29 (2001) doi:10.1677/jme.0.0270011
